CHKB, choline kinase beta (Homo sapiens)
========================================

Lipid-related gene in the LIPID MAPS Proteome Database (LMP001706). Gene ID 1120. UniProt Q9Y259.

Synonyms: CHETK; CHKL; CK; CKB; CKEKB; EK; EKB; MDCMC
Map Location: 22q13.33
EC Number: 2.7.1.32
Summary: Choline kinase (CK) and ethanolamine kinase (EK) catalyze the phosphorylation of choline/ethanolamine to phosphocholine/phosphoethanolamine. This is the first enzyme in the biosynthesis of phosphatidylcholine/phosphatidylethanolamine in all animal cells. The highly purified CKs from mammalian sources and their recombinant gene products have been shown to have EK activity also, indicating that both activities reside on the same protein. The choline kinase-like protein encoded by CHKL belongs to the choline/ethanolamine kinase family; however, its exact function is not known. Read-through transcripts are expressed from this locus that include exons from the downstream CPT1B locus. [provided by RefSeq, Jun 2009]
Biophysicochemical Properties: Kinetic parameters: KM=0.57 mM for choline ; KM=2.9 mM for ethanolamine ;
Catalytic Activity: ATP + choline = ADP + phosphocholine.
Catalytic Activity: ATP + ethanolamine = ADP + O- phosphoethanolamine.
Function: Has a key role in phospholipid biosynthesis. Catalyzes the first step in phosphatidylethanolamine biosynthesis. Phosphorylates ethanolamine, and can also act on choline (in vitro). Has higher activity with ethanolamine. May not significantly contribute to in vivo phosphatidylcholine biosynthesis.
Pathway: Phospholipid metabolism; phosphatidylethanolamine biosynthesis; phosphatidylethanolamine from ethanolamine: step 1/3.
Similarity: Belongs to the choline/ethanolamine kinase family.
Subunit: Homodimer, and heterodimer with CHKA.
Reactome pathways: Synthesis of PC; Synthesis of PE
GO function: ATP binding (IEA); choline kinase activity (IDA); ethanolamine kinase activity (IDA)
GO process: CDP-choline pathway (IDA); glycerophospholipid biosynthetic process (TAS); muscle organ development (IEA); phosphatidylcholine biosynthetic process (TAS); phosphatidylethanolamine biosynthetic process (IDA); phospholipid metabolic process (TAS); small molecule metabolic process (TAS)
GO component: cytosol (TAS)
Domains: Protein kinase-like domain